pathway: Selenocompound metabolism

ModelSEED model template for mycobacteria. Each reaction is followed by the functional roles that bring it into a model.

H2O + ATP + Selenide <=> Phosphate + AMP + 2 H+ + Selenophosphate (rxn02569; conditional)
  requires: Selenide,water dikinase (EC 2.7.9.3)
S-Adenosyl-L-methionine + Selenide <=> S-Adenosyl-homocysteine + Methaneselenol (rxn16212; gapfilling)
H2O + Selenomethionine <=> NH3 + 2-Oxobutyrate + Methaneselenol (rxn03263; conditional)
S-Adenosyl-L-methionine + Selenomethionine <=> S-Adenosyl-homocysteine + Se-Methylselenomethionine (rxn03265; conditional)
ATP + H+ + Selenate <=> PPi + Adenylylselenate (rxn03373; conditional)
Selenocysteine + O-Succinylhomoserine <=> Succinate + H+ + Selenocystathionine (rxn03383; conditional)
H2O + Selenocystathionine <=> NH3 + Pyruvate + Selenohomocysteine (rxn03379; conditional)
5-Methyltetrahydropteroyltri-L-glutamate + Selenohomocysteine <=> Tetrahydropteroyltri-L-glutamate + Selenomethionine (rxn16206; gapfilling)
Selenocysteine + O-Phosphorylhomoserine <=> Phosphate + Selenocystathionine (rxn06820; conditional)
Selenophosphate + L-Seryl-tRNA(Sec) <=> Phosphate + L-Selenocysteinyl-tRNA(Sec) (rxn09244; conditional)
S-Adenosyl-L-methionine + Selenocysteine <=> S-Adenosyl-homocysteine + H+ + Se-Methylselenocysteine (rxn11633; conditional)
  requires: thiol S-methyltransferase (EC 2.1.1.9)
H2O + Se-Methylselenocysteine <=> NH3 + Pyruvate + Methaneselenol (rxn16207; gapfilling)
S-Adenosyl-L-methionine + Methaneselenol <=> S-Adenosyl-homocysteine + H+ + Dimethyl selenide (rxn16210; gapfilling)
S-Adenosyl-L-methionine + Dimethyl selenide => S-Adenosyl-homocysteine + Trimethylselenonium (rxn16211; gapfilling)
O-Phospho-L-homoserine + Selenocysteine <=> Phosphate + Selenocystathionine (rxn15500; gapfilling)
4 GSH + 2 H+ + Selenite <=> 3 H2O + Oxidized glutathione + Selenodiglutathione (rxn16208; gapfilling)
GSH + Selenodiglutathione <=> Oxidized glutathione + Glutathioselenol (rxn16209; gapfilling)
2 NADPH + 3 H+ + Methylselenic acid => 2 H2O + 2 NADP + Methaneselenol (rxn16213; gapfilling)
4-methylthio 2-oxobutyrate + Se-Methylselenocysteine <=> L-Methionine + Methylselenopyruvate (rxn16214; gapfilling)